Crnkl1 (MGI:MGI:1914127)
GO-CAM causal activity model. Organism: Mus musculus.

Annotated activities:
- Crnkl1 acts causally upstream of or within mRNA splicing, via spliceosome [PMID 12084575]
Other statements:
- Crnkl1 (part of spliceosomal complex) [PMID 12084575]